Organism: Burkholderia pseudomallei (strain K96243)

Sub-pathway: UDP from UMP (UMPK route)
Step 1 of 1: Uridylate kinase, gene pyrH (BPSL2157), UniProt Q63T14, EC 2.7.4.22
  UMP + ATP = UDP + ADP [RHEA:24400]
  Regulation: Inhibited by UTP.
  Location: Cytoplasm
  Function: Catalyzes the reversible phosphorylation of UMP to UDP.
  Evidence for the pathway: by sequence model

Sub-pathway: CTP from UDP
Step 2 of 2: CTP synthase, gene pyrG (BPSL2272), UniProt Q63SP8, EC 6.3.4.2
  UTP + L-glutamine + ATP + H2O = CTP + L-glutamate + ADP + phosphate + 2 H(+) [RHEA:26426]
  L-glutamine + H2O = L-glutamate + NH4(+) [RHEA:15889]
  UTP + NH4(+) + ATP = CTP + ADP + phosphate + 2 H(+) [RHEA:16597]
  Regulation: Allosterically activated by GTP, when glutamine is the substrate; GTP has no effect on the reaction when ammonia is the substrate. The allosteric effector GTP functions by stabilizing the protein conformation that binds the tetrahedral intermediate(s) formed during glutamine hydrolysis. Inhibited by the product CTP, via allosteric rather than competitive inhibition.
  Function: Catalyzes the ATP-dependent amination of UTP to CTP with either L-glutamine or ammonia as the source of nitrogen. Regulates intracellular CTP levels through interactions with the four ribonucleotide triphosphates.
  Evidence for the pathway: by sequence model

Pathway: CTP biosynthesis via de novo pathway (pyrimidine metabolism) in Burkholderia pseudomallei (strain K96243).
